MNXR171863: reaction in the MetaNetX namespace

Reaction: diphosphate = dimethylallyl diphosphate
Not balanced or not checked.
Compounds:
- diphosphate (MNXM11; chebi:33019), HO7P2, charge -3, SMILES [H]OP(=O)([O-])OP(=O)([O-])[O-]
- dimethylallyl diphosphate (MNXM132; chebi:57623), C5H9O7P2, charge -3, SMILES CC(C)=CCOP(=O)([O-])OP(=O)([O-])[O-]

The same reaction in each source database:
- Rhea 62736: 1-hydroxy-3-(indol-3-ylmethyl)-6H,7H,8H-5lambda(5)-pyrrolo[1,2-a]pyrazine + dimethylallyl diphosphate = 1-hydroxy-3-{[2-(1,1-dimethylallyl)-indol-3-yl]methyl}-6H,7H,8H-5lambda(5)-pyrrolo[1,2-a]pyrazine + diphosphate
